D-glyceraldehyde-3-phosphate:NAD+ oxidoreductase
KEGG reaction R10860

Equation:
D-Glyceraldehyde 3-phosphate + NAD+ + H2O <=> 3-Phospho-D-glycerate + NADH + H+

Compounds:
- H2O (C00001, H2O)
- NAD+ (C00003, C21H28N7O14P2)
- NADH (C00004, C21H29N7O14P2)
- H+ (C00080, H)
- D-Glyceraldehyde 3-phosphate (C00118, C3H7O6P)
- 3-Phospho-D-glycerate (C00197, C3H7O7P)

Substrate-product pairs:
- NAD+ / NADH (RC00001)
- D-Glyceraldehyde 3-phosphate / 3-Phospho-D-glycerate (RC00242)

Pathways:
- Glycolysis / Gluconeogenesis (map00010)
- Pentose phosphate pathway (map00030)
- Metabolic pathways (map01100)
- Microbial metabolism in diverse environments (map01120)
- Carbon metabolism (map01200)

Modules:
- Semi-phosphorylative Entner-Doudoroff pathway, gluconate/galactonate => glycerate-3P (M00633)

Enzymes:
- glyceraldehyde-3-phosphate dehydrogenase [NAD(P)+] (EC 1.2.1.90)

Orthologs:
- glyceraldehyde-3-phosphate dehydrogenase [NAD(P)+] (gapN, K18978)

Cross-references:
- RHEA: 42763
